Text mining of the figure suggests these Homo sapiens genes: NLRP3, TXNIP, MT-CO2, MAF, KEAP1

Caption: Graphical illustration of the interconnection between the NLRP3/NF-κB signaling and the Nrf2 signaling pathway.
Paper: Targeting NLRP3 Inflammasome With Nrf2 Inducers in Central Nervous System Disorders. Bora Tastan, et al. Front Immunol. 2022;13:865772. PMC8995746, F1
Pathway figure: Targeting NLRP3 Inflammasome With Nrf2 Inducers in Central Nervous System Disorders
